1,2-diacyl-sn-glycero-3-phospho-1D-myo-inositol-4,5-bisphosphate
============================================================

SwissLipids class SLM:000000347.
Abbreviation: PIP2[4,5]
Synonyms: 1-phosphatidyl-1D-myo-inositol 4,5-bisphosphate
Parent class: Phosphatidylinositol bisphosphate
Formula: C11H14O19P3R2
SMILES: O[C@@H]1[C@H](O)[C@@H](OP([O-])([O-])=O)[C@H](OP([O-])([O-])=O)[C@@H](O)[C@@H]1OP([O-])(=O)OC[C@@H](COC([*])=O)OC([*])=O
ChEBI: CHEBI:58456
Lipid structures in the class: 7056
PMIDs: 10336610, 10764818, 11022048, 11716755, 12181444, 15135396, 15140260, 15509571, 15702972, 15790568, 15817490, 15899900, 16000311, 16123124, 16365287, 1644792, 18361507, 20164195, 21187285, 21624956, 23000145, 7531435, 7890667, 8395015, 8454637, 8550586, 9188725, 9337861, 9367159, 9593664, 9915823

H2O + 1,2-diacyl-sn-glycero-3-phospho-1D-myo-inositol-4,5-bisphosphate => 1D-myo-inositol 1,4,5-trisphosphate + 1,2-diacyl-sn-glycerol + H+ (RHEA:33180), catalysed by PLC1 (Saccharomyces cerevisiae S288c), PLCG2 (Homo sapiens), PLCB1 (Homo sapiens), PLCE1 (Homo sapiens), PLCH1 (Homo sapiens), Plch2 (Mus musculus), Plcb3 (Rattus norvegicus), Plcb1 (Rattus norvegicus), PLCB2 (Homo sapiens), Plcg1 (Rattus norvegicus), PLCD1 (Homo sapiens), Plcd1 (Rattus norvegicus), PLCD3 (Homo sapiens), Plcd3 (Mus musculus), Plcd4 (Rattus norvegicus), Plcz1 (Mus musculus), PLCH2 (Homo sapiens), PLCB3 (Homo sapiens), PLCD4 (Homo sapiens)
1,2-diacyl-sn-glycero-3-phospho-1D-myo-inositol-4-phosphate + ATP => H+ + ADP + 1,2-diacyl-sn-glycero-3-phospho-1D-myo-inositol-4,5-bisphosphate (RHEA:14426), catalysed by Pip5k1b (Mus musculus)
H2O + 1,2-diacyl-sn-glycero-3-phospho-1D-myo-inositol-4,5-bisphosphate => 1,2-diacyl-sn-glycero-3-phospho-1D-myo-inositol-5-phosphate + phosphate (RHEA:25675), catalysed by TMEM55B (Homo sapiens), TMEM55A (Homo sapiens)
ATP + 1,2-diacyl-sn-glycero-3-phospho-1D-myo-inositol-5-phosphate => 1,2-diacyl-sn-glycero-3-phospho-1D-myo-inositol-4,5-bisphosphate + H+ + ADP (RHEA:12281), catalysed by PIP4K2A (Homo sapiens)
1,2-diacyl-sn-glycero-3-phospho-1D-myo-inositol-3,4,5-trisphosphate + H2O => phosphate + 1,2-diacyl-sn-glycero-3-phospho-1D-myo-inositol-4,5-bisphosphate (RHEA:25018), catalysed by TPTE2 (Homo sapiens), PTEN (Homo sapiens)
1,2-diacyl-sn-glycero-3-phospho-1D-myo-inositol-4,5-bisphosphate + ATP => 1,2-diacyl-sn-glycero-3-phospho-1D-myo-inositol-3,4,5-trisphosphate + H+ + ADP (RHEA:21293), catalysed by PIK3C2A (Homo sapiens), PIK3CG (Homo sapiens), YD9395.06C (Saccharomyces cerevisiae S288c), Ipmk (Rattus norvegicus), PIK3CA-PIK3R1 (Homo sapiens), PIK3CB-PIK3R1 (Homo sapiens), PIK3CD-PIK3R1 (Homo sapiens)
H2O + 1,2-diacyl-sn-glycero-3-phospho-1D-myo-inositol-4,5-bisphosphate => phosphate + 1,2-diacyl-sn-glycero-3-phospho-1D-myo-inositol-4-phosphate (RHEA:22765), catalysed by INPP5D (Homo sapiens), INPP5E (Homo sapiens), OCRL (Homo sapiens), Inpp5d (Mus musculus)
Proteins acting on it or on its members in Saccharomyces cerevisiae (strain ATCC 204508 / S288c) (Baker's yeast): PLC1 (1-phosphatidylinositol 4,5-bisphosphate phosphodiesterase 1), ARG82 (Inositol polyphosphate multikinase)
Proteins acting on it or on its members in Mus musculus (Mouse): Pip5k1b (Phosphatidylinositol 4-phosphate 5-kinase type-1 beta), Plch2 (1-phosphatidylinositol 4,5-bisphosphate phosphodiesterase eta-2), Plcd3 (1-phosphatidylinositol 4,5-bisphosphate phosphodiesterase delta-3), Plcz1 (1-phosphatidylinositol 4,5-bisphosphate phosphodiesterase zeta-1), Inpp5d (Phosphatidylinositol 3,4,5-trisphosphate 5-phosphatase 1)
Proteins acting on it or on its members in Homo sapiens (Human): PLCG2 (1-phosphatidylinositol 4,5-bisphosphate phosphodiesterase gamma-2), PLCB1 (1-phosphatidylinositol 4,5-bisphosphate phosphodiesterase beta-1), PLCE1 (1-phosphatidylinositol 4,5-bisphosphate phosphodiesterase epsilon-1), PIP4P1 (Type 1 phosphatidylinositol 4,5-bisphosphate 4-phosphatase), PIP4P2 (Type 2 phosphatidylinositol 4,5-bisphosphate 4-phosphatase), PIP4K2A (Phosphatidylinositol 5-phosphate 4-kinase type-2 alpha), TPTE2 (Phosphatidylinositol 3,4,5-trisphosphate 3-phosphatase TPTE2), PIK3C2A (Phosphatidylinositol 4-phosphate 3-kinase C2 domain-containing subunit alpha), PIK3CG (Phosphatidylinositol 4,5-bisphosphate 3-kinase catalytic subunit gamma isoform), PLCH1 (1-phosphatidylinositol 4,5-bisphosphate phosphodiesterase eta-1), PLCB2 (1-phosphatidylinositol 4,5-bisphosphate phosphodiesterase beta-2), INPP5D (Phosphatidylinositol 3,4,5-trisphosphate 5-phosphatase 1), PTEN (Phosphatidylinositol 3,4,5-trisphosphate 3-phosphatase and dual-specificity protein phosphatase PTEN), PLCD1 (1-phosphatidylinositol 4,5-bisphosphate phosphodiesterase delta-1), PLCD3 (1-phosphatidylinositol 4,5-bisphosphate phosphodiesterase delta-3), INPP5E (Phosphatidylinositol polyphosphate 5-phosphatase type IV), OCRL (Inositol polyphosphate 5-phosphatase OCRL), PLCH2 (1-phosphatidylinositol 4,5-bisphosphate phosphodiesterase eta-2), PLCB3 (1-phosphatidylinositol 4,5-bisphosphate phosphodiesterase beta-3), PLCD4 (1-phosphatidylinositol 4,5-bisphosphate phosphodiesterase delta-4), PIK3R1 (Phosphatidylinositol 3-kinase regulatory subunit alpha), PIK3CD (Phosphatidylinositol 4,5-bisphosphate 3-kinase catalytic subunit delta isoform)
Proteins acting on it or on its members in Rattus norvegicus (Rat): Plcb3 (1-phosphatidylinositol 4,5-bisphosphate phosphodiesterase beta-3), Plcb1 (1-phosphatidylinositol 4,5-bisphosphate phosphodiesterase beta-1), Ipmk (Inositol polyphosphate multikinase), Plcg1 (1-phosphatidylinositol 4,5-bisphosphate phosphodiesterase gamma-1), Plcd1 (1-phosphatidylinositol 4,5-bisphosphate phosphodiesterase delta-1), Plcd4 (1-phosphatidylinositol 4,5-bisphosphate phosphodiesterase delta-4)